# Nafarelin (INN)
KEGG drug D08241

Properties
Formula: C66H83N17O13
Exact mass: 1321.6356
Mol weight: 1322.47

Efficacy
Anti-endometriosis, Gonadotropin-releasing hormone receptor agonist

Targets
GNRHR

Pathways of the targets
Neuroactive ligand-receptor interaction (hsa04080)
GnRH signaling pathway (hsa04912)

Class
Hormonal agent
DG01494  Gonadotropin-releasing hormone receptor agonist

Classification
Anatomical Therapeutic Chemical (ATC) classification > H SYSTEMIC HORMONAL PREPARATIONS, EXCL. SEX HORMONES AND INSULINS > H01 PITUITARY AND HYPOTHALAMIC HORMONES AND ANALOGUES > H01C HYPOTHALAMIC HORMONES > H01CA Gonadotropin-releasing hormones > H01CA02 Nafarelin
Drug groups > Hormonal agent > DG01494  Gonadotropin-releasing hormone receptor agonist > DG00500  Nafarelin
Target-based classification of drugs > G Protein-coupled receptors > Rhodopsin family > Gonadotropin-releasing hormone > GNRHR

Comment
Nafarelin cause downregulation of gonadotropin-releasing hormone (GnRH) receptor.
Same as: C07613
ATC code: H01CA02
Chemical structure group: DG00500
Product (DG00500): D00990<JP/US>

Cross-references
CAS: 76932-56-4
PubChem: 96024929
ChEBI: 7445
LigandBox: D08241
NIKKAJI: J34.476A
